Organism: Pseudomonas aeruginosa PAO1
Location: Cytoplasmic
General function: nucleoside metabolic process

## Gene Ontology
Process: nucleoside metabolic process

Protein: probable purine/pyrimidine phosphoribosyl transferase (PA4645); also called hpt; hprT